Causal activity model. Organism: Xenopus laevis.

1. activity of bighead.L [PMID 30209221]
   part of: negative regulation of Wnt signaling pathway [PMID 30209221]

2. activity of bighead.L [PMID 30209221, PMID 33426508]
   part of: head development [PMID 30209221, PMID 33426508]

Gene products: bighead.L

Model: enabled by XB5848002.L Xenopus